Protein complexes predicted from mass spectrometry experiments, hu.MAP 3.0, confidence level 6 of 6 (1 is the highest)
Organism: Homo sapiens
Each line gives the genes, then the name.

AFF3, CWC27, SYT2, TRMT10A -> Complex 13924.1
AQP3, TMEM147 -> Complex 13925.1
GTPBP6, PTTG1, DECR1, MRM1, TRMT10C, REXO5, HSD17B10 -> Complex 13926.1
TAX1BP3, PAK1, PAK2, ARHGEF7, GIT2, ARHGEF6, NT5DC3, NANP, FBXO28, TMCC3, GIT1 -> Complex 13927.1
MANEAL, GPC2, C1GALT1C1, IL17F, TMPRSS13 -> Complex 13928.1
PHACTR2, POTEJ, UBC, CAP2, PFN3, CAP1, SPIRE1, BCL7A, BCL7C, SPIRE2, MRTFA -> Complex 13929.1
NECAB2, NECAB1, RNF138, NECAB3, IP6K3 -> Complex 13930.1
CASP2, TRIM32, NGB, ANKRD10 -> Complex 13931.1
GPR37, FAM219A, FBXO10 -> Complex 13932.1
TOM1, TOM1L1, PLAC9, TOM1L2, SSH1, AIF1L, TOLLIP, CUEDC1 -> Complex 13933.1
LIMK2, PPP1R14B -> Complex 13934.1
RGS9BP, ARRDC3, CD320 -> Complex 13935.1
MRAS, PKLR -> Complex 13936.1
DGKG, DGKD, DGKH, ZC2HC1A, DHTKD1 -> Complex 13937.1
AAMP, AEN, INPP5K, ACE2 -> Complex 13938.1
GPR183, DOLPP1, FAM193B, NRXN3 -> Complex 13939.1
OTUD4, WDR93, MYCBP, SPEF2 -> Complex 13940.1
TCHH, NSMAF, ANKH -> Complex 13941.1
CST7, GALC -> Complex 13942.1
CFLAR, PLIN5, CASP8 -> Complex 13943.1
NKX2-5, SELENOH, SETD7, GSX2, ARIH1 -> Complex 13944.1
ALDH1A3, SLC60A1, CYSTM1 -> Complex 13945.1
PCDHB7, PCDHB12 -> Complex 13946.1
EEF2, IGFBP2, P59665 -> Complex 13947.1
ACADS, PDHA2, PATE1 -> Complex 13948.1
MTX2, TSPOAP1, GPR3, FAM3B, MTX3, APOOL, CRACR2B, CARD19, CD244, TRAK1, SAMM50 -> Complex 13949.1
GXYLT2, SLC24A3, MGAT4C -> Complex 13950.1
FDX2, C6orf62 -> Complex 13951.1
PCDH7, CDON, FREM2, FAT4, PCDH20, PCDH19, OPA3, PCDH9, CELSR2, CELSR3, PCDHGC3, PCDHGB4, PSG8, PCDHB1, PCDHGB6, PCDHGB3, PCDHGB2, PCDHGB1, PCDHGA11 -> Complex 13952.1
HMGCS1, MBD5 -> Complex 13953.1
CXorf66, PRUNE1, FRMD4B -> Complex 13954.1
FAM162A, COX16 -> Complex 13955.1
TCN2, CLTCL1 -> Complex 13956.1
CLEC10A, SVOPL, FAM241A, SGCD, MAN1C1 -> Complex 13957.1
BNIP3L, WIPI2 -> Complex 13958.1
CNPY4, RXFP2 -> Complex 13959.1
ELL2, CCNT1, CCNT2, HEXIM1, MLLT3, CDK9, AFF1, ELL, MLLT1, EAF2, EAF1, HEXIM2, ELL3, AFF4, ICE1 -> Complex 13960.1
HMBS, GABRE, KCNQ5 -> Complex 13961.1
CYLD, SPHK1 -> Complex 13962.1
ARMS2, ANXA13 -> Complex 13963.1
